RDBP: innate immunity interactions
Curated in InnateDB. Organism: Homo sapiens.

- Phosphorylation of RDBP by SRPK2 (phosphorylation reaction; SRPK2 as enzyme, RDBP as enzyme target). protein kinase assay, PMID 23602568